SNAP91: innate immunity interactions
Curated in InnateDB. Organism: Homo sapiens.

CREB1 interacts with SNAP91 (physical association; SNAP91 dna). chromatin immunoprecipitation array, lymphocyte, chronic myeloid leukemia cell line, PMID 18160048
LYL1 interacts with SNAP91 (physical association; SNAP91 dna). chromatin immunoprecipitation array, lymphocyte, chronic myeloid leukemia cell line, PMID 18160048